Receptor: Cd46
Organism: Mus musculus
Protein name: Membrane cofactor protein

Ligands in cell-cell communication lists:
- C3 (Complement C3): listed by Baccin 2020, Cain 2020, CellTalkDB, LIANA mouse consensus, OmniPath ligrecextra, Skelly 2018; secreted ligand; curators' verdict: not expressed; PMID 12640142, 11971006, 2141838, 23086448, 1717583, 10960475, 18796626, 8666815, 27013439
- C4b (Complement C4-B): listed by Baccin 2020, Cain 2020, LIANA mouse consensus, OmniPath ligrecextra; secreted ligand; curators' verdict: not expressed; PMID 1717583, 8666815
- Jag1 (Protein jagged-1): listed by ConnectomeDB2025, LIANA mouse consensus, NicheNet v1, OmniPath ligrecextra; inferred from the human pair; predicted; PMID 23086448
- C4a (Complement C4-A): listed by LIANA mouse consensus
- Itgb1 (Integrin beta-1): listed by NicheNet v1; predicted